EC 1.5.1.51: N-[(2S)-2-amino-2-carboxyethyl]-L-glutamate dehydrogenase (BRENDA)
Reaction: N-[(2S)-2-amino-2-carboxyethyl]-L-glutamate + NAD+ + H2O = 2-oxoglutarate + L-2,3-diaminopropanoate + NADH + H+
Class: Oxidoreductases > Acting on the CH-NH group of donors > With NAD+ or NADP+ as acceptor
Synonyms: SbnB
BRENDA pathways: dapdiamides biosynthesis
MetaCyc pathways: dapdiamides biosynthesis; staphyloferrin B biosynthesis; sulfazecin biosynthesis; zwittermicin A biosynthesis

Beasley, F.C.; Cheung, J.; Heinrichs, D.E. Mutation of L-2,3-diaminopropionic acid synthase genes blocks staphyloferrin B synthesis in Staphylococcus aureus (2011), BMC Microbiol., 11, 199.
Organisms: Staphylococcus aureus, Staphylococcus aureus Newman
Protein: A0A0H3K9Y6 [Staphylococcus aureus, Staphylococcus aureus Newman]
Function: physiological function (genes SbnA and SbnB are essential for the synthesis of staphyloferrin B, and supplementation of the growth medium with L-2,3-diaminopropionic acid can bypass the block in staphyloferrin B synthesis displayed by the mutants) [Staphylococcus aureus]
Names used: SbnB [Staphylococcus aureus]

Kobylarz, M.J.; Grigg, J.C.; Takayama, S.J.; Rai, D.K.; Heinrichs, D.E.; Murphy, M.E. Synthesis of L-2,3-diaminopropionic acid, a siderophore and antibiotic precursor (2014), Chem. Biol., 21, 379-388.
Organisms: Staphylococcus aureus, Staphylococcus aureus Newman
Protein: A0A0H3K9Y6 [Staphylococcus aureus, Staphylococcus aureus Newman]
Natural substrates and products: 2-oxoglutarate + L-2,3-diaminopropanoate + NADH + H+ -> N-[(2S)-2-amino-2-carboxyethyl]-L-glutamate + NAD+ + H2O [Staphylococcus aureus, Staphylococcus aureus Newman]
Cofactors: NAD+ [Staphylococcus aureus]
Function: physiological function (SbnA and SbnB are encoded by the staphyloferrin B biosynthetic gene cluster and are implicated in L-2,3-diaminopropionate biosynthesis. SbnA uses pyridoxal 5'-phosphate and substrates O-phospho-L-serine and L-glutamate to produce a metabolite N-(1-amino-1-carboxyl-2-ethyl)-glutamic acid. SbnB uses NAD+ to oxidatively hydrolyze N-(1-amino-1-carboxyl-2-ethyl)-glutamic acid to yield 2-oxoglutarate and L-2,3-diaminopropionate) [Staphylococcus aureus]
Subunits: dimer (2 * 38000, calculated) [Staphylococcus aureus]
Molecular weight: 38000 Da (2 * 38000, calculated) [Staphylococcus aureus]; 71000 Da (and 81000, dynamic and multi-angle light scattering) [Staphylococcus aureus]; 81000 Da (and 71000, dynamic and multi-angle light scattering) [Staphylococcus aureus]
Crystal structure: in complex with NADH and N-(1-amino-1-carboxyl-2-ethyl)-glutamic acid as well as with NAD+ and 2-oxoglutarate, to 1.85 to 2.36 A resolution. NAD+/NADH is bound at full occupancy in a preformed rigid pocket. Each SbnB monomer contains an NAD+/NADH bound at the base of the interdomain channel between the NAD binding and dimerization domains [Staphylococcus aureus]